RHEA:77383: hnu + octanoate + H(+) = heptane + CO2

Left side:
- hnu [photon]: CHEBI:30212
- octanoate: CHEBI:25646; formula C8H15O2, charge -1; SMILES CCCCCCCC(=O)[O-]
- H(+) [hydron]: CHEBI:15378; formula H, charge 1; SMILES [H+]
Right side:
- heptane: CHEBI:43098; formula C7H16, charge 0; SMILES CCCCCCC
- CO2 [carbon dioxide]: CHEBI:16526; formula CO2, charge 0; SMILES O=C=O
Reaction SMILES (left to right): CCCCCCCC(=O)[O-].[H+]>>CCCCCCC.O=C=O
Status: approved, chemically balanced.

Enzymes curated in Swiss-Prot (1 proteins, 1 organisms):
- Chlorella variabilis (Green alga): FAP, Fatty acid photodecarboxylase, chloroplastic (A0A248QE08; physiological direction left-to-right; experimental; PMID:37000872)

Literature: PMID:37000872
